# FHL1
Type: protein
Organism: Homo sapiens
Identifier: Q13642
Protein name: Four and a half LIM domains protein 1

Curated causal relations that act on it:
RING1 (E3 ubiquitin-protein ligase RING1) up-regulates FHL1 by binding.
  Evidence (PMID 14999091; Homo sapiens): The polycombprotein ring1 interacts with the lim domains of kyot2 in yeast and mammalian cells. The interaction between kyot2 and ring1 was detected both in vitro and in vivo

SRC (Proto-oncogene tyrosine-protein kinase Src) up-regulates the activity of FHL1 by phosphorylation at Tyr149 (FPKGEDFyCVTCHET).
  Evidence (PMID 29434030; Homo sapiens): However, overexpression of Src promoted most of the Flag-FHL1-WT to translocate to the nucleus, whereas the Flag-FHL1-Y149-272F mutant (phosphorylation deficient mutant) remained in the cytoplasm (XREF_FIG). We found that Src phosphorylates FHL1 at Y149 and Y272, demonstrating that FHL1 is a bona fide novel substrate of Src.

PIAS1 (E3 SUMO-protein ligase PIAS1) down-regulates FHL1 by sumoylation at Lys144 (GTGSFFPkGEDFYCV), Lys300 (PRGPGLVkAPVWWPM).
  Evidence (PMID 17509614; Homo sapiens): Pias1 (the protein inhibitor of activated stat1) interacts with kyot2 directly and attenuates kyot2-mediated transcriptional repression. We demonstrate that kyot2 is modified by sumoylation at two lysine residues, k144 and k171. Sumoylation of the transfected kyot2 is enhanced by pias1